Pathway figure: Metabolic model of necrotizing enterocolitis in the premature newborn gut resulting from enteric dysbiosis
Paper: Metabolic model of necrotizing enterocolitis in the premature newborn gut resulting from enteric dysbiosis. Giorgio Casaburi, et al. Front Pediatr. 2022;10:893059. PMC9445129, F7

Caption: Schematic working model of proposed novel mechanism of NEC induced by gut functional dysbiosis in human premature newborns. (1) Functional metagenomic analysis revealed that Enterobacter cloacae and Klebsiella pneumoniae are the most discriminatory taxa related to NEC dysbiosis, (2) These top-two species are major contributors to the KEGG ortholog KO0656, pyruvate formate lyase, which directs the bidirectional conversion of pyruvate to Acetyl-CoA and formate. (3) PFL is up to 3-folds higher in NEC vs. control. (4) The concentration of formate increases more than 6-folds in fecal samples of NEC patient via a key anaerobic pathway of mixed acid fermentation. (5) Excess fermentation products including formate and gas produce epithelial cytotoxicity and the hallmark sign of pneumatosis intestinale observed in intestinal mucosal injury in NEC. Parts enclosed in rectangular boxes are direct results from current study. LDH, Lactate dehydrogenase; PFL, Pyruvate formate lyase; ALDH, aldehyde dehydrogenase; ADH, alcohol dehydrogenase; PTA, phosphotransacetylase; ACK, acetate kinase.
